Curated chemical-gene interactions, Comparative Toxicogenomics Database
Organism: Oncorhynchus mykiss

The compound results in increased expression of mRNA:
- CYP1A3, GSTP1 (PMID 20821661)

Compound: Kerosene (MeSH D007648)
